TBX20 (Homo sapiens): relations recorded in Comparative Toxicogenomics Database

TBX20 is affected by 4,4'-sulfonyldiphenol [PMID 31601247]; Aflatoxin B2 alpha [PMID 30157460]; N(alpha)-methyl-L-tryptophan [PMID 31054353]; aflatoxin B1 [PMID 27153756, 30157460]; arsenite(3-) [PMID 23974009]; benzo[a]pyrene [PMID 27901495, 32234424]; benzo[e]pyrene [PMID 30157460]; butanal [PMID 26079696]; cisplatin [PMID 27392435]; fonofos [PMID 22847954]; methapyrilene [PMID 30157460]; paracetamol [PMID 29067470, 33387578]; parathion [PMID 22847954]; terbufos [PMID 22847954]; triclosan [PMID 30510588]; valproic acid [PMID 29154799].